pectin degradation locus of Bacteroides ovatus (PUL0427)

Experimentally studied polysaccharide utilization locus (dbCAN-PUL).
Substrate: pectin
Direction: degradation
Organism: Bacteroides ovatus
Genome: AAXF02000054.1, 993485-1003801
Loci: BACOVA_05488-BACOVA_05493
Evidence: microarray
PMID: 22205877
CAZyme families: GH147,GH53
Paper: Recognition and degradation of plant cell wall polysaccharides by two human gut symbionts. 22205877, PLoS Biol. 2011 Dec;9(12):e1001221. doi: 10.1371/journal.pbio.1001221. Epub 2011 Dec 20.

Symbiotic bacteria inhabiting the human gut have evolved under intense pressure to utilize complex carbohydrates, primarily plant cell wall glycans in our diets. These polysaccharides are not digested by human enzymes, but are processed to absorbable short chain fatty acids by gut bacteria. The Bacteroidetes, one of two dominant bacterial phyla in the adult gut, possess broad glycan-degrading abilities. These species use a series of membrane protein complexes, termed Sus-like systems, for catabolism of many complex carbohydrates. However, the role of these systems in degrading the chemically diverse repertoire of plant cell wall glycans remains unknown. Here we show that two closely related human gut Bacteroides, B. thetaiotaomicron and B. ovatus, are capable of utilizing nearly all of the major plant and host glycans, including rhamnogalacturonan II, a highly complex polymer thought to be recalcitrant to microbial degradation. Transcriptional profiling and gene inactivation experiments revealed the identity and specificity of the polysaccharide utilization loci (PULs) that encode individual Sus-like systems that target various plant polysaccharides. Comparative genomic analysis indicated that B. ovatus possesses several unique PULs that enable degradation of hemicellulosic polysaccharides, a phenotype absent from B. thetaiotaomicron. In contrast, the B. thetaiotaomicron genome has been shaped by increased numbers of PULs involved in metabolism of host mucin O-glycans, a phenotype that is undetectable in B. ovatus. Binding studies of the purified sensor domains of PUL-associated hybrid two-component systems in conjunction with transcriptional analyses demonstrate that complex oligosaccharides provide the regulatory cues that induce PUL activation and that each PUL is highly specific for a defined cell wall polymer. These results provide a view of how these species have diverged into different carbohydrate niches by evolving genes that target unique suites of available polysaccharides, a theme that likely applies to disparate bacteria from the gut and other habitats.

Genes in order:

BACOVA_05488, 1-1113 (-): CAZyme, GH53
BACOVA_05489, 1132-2886 (-): hypothetical protein
BACOVA_05490, 2910-4490 (-): transporter, TC 8.A.46.1.1
BACOVA_05491, 4509-7484 (-): transporter, TC 1.B.14.6.1
BACOVA_05492, 7594-7701 (+): hypothetical protein
BACOVA_05493, 7708-10317 (-): CAZyme, GH147